Curated chemical-gene interactions, Comparative Toxicogenomics Database
Organism: Homo sapiens

The compound analog results in decreased expression of protein:
- PTGS2, PTPN1 (PMID 31526148)

Interactions in context:
- the compound inhibits the reaction [pyrvinium results in decreased expression of and results in increased phosphorylation of CTNNB1 protein] (PMID 25124862)
- the compound results in increased expression of and results in decreased phosphorylation of CTNNB1 protein (PMID 25124862)

Effects on cell and tissue processes:
- the compound analog results in increased negative regulation of cell population proliferation, in Mouth, Cell Line, Tumor (PMID 31526148)
- the compound results in decreased wound healing, spreading of cells, in MCF-7 Cells (PMID 31601896)

Compound: ricinine (MeSH C019550)
